Organism: Dictyostelium discoideum
Source: Gene Ontology annotations (dictyBase)

Targets (2):
- myoI (Q9U1M8), class VII unconventional myosin: target of regulation of DNA-templated transcription, genetic interaction, PMID 32482795
- talA (P0CE94), hypothetical protein: target of regulation of DNA-templated transcription, genetic interaction, PMID 32482795

Regulon: vacA regulon
Regulator gene: DDB_G0289485, prohibitin domain-containing protein
